Transcription factor: TRIP6 (thyroid hormone receptor interactor 6)
Species: Homo sapiens
Database: TRRUST v2
Content: regulatory links found by sentence-based text mining and checked by hand

Targets, direction not stated (1):
- CDK6 (cyclin dependent kinase 6): PMID 24389100
